Possible Homo sapiens genes, matched automatically to the figure's text: NLRP12, CYLD, BCL10, RELB, TRAF6, TRAF2, TRAF3
Possible Mus musculus genes, matched automatically to the figure's text: Nlrp12, Cyld, Bcl10, Relb, Traf6, Traf2, Traf3

Caption: Much of the regulation of the non-canonical NF-κB pathway revolves around stabilization or degradation of NIK. cIAP1/cIAP2 are the most well-known suppressors of NIK activity, forming a complex with TRAF2 and TRAF3, resulting in ubiquitination and proteosomal degradation. NLRP12 performs a similar function by binding to NIK and enhancing the formation of this complex. HSP70 also downregulates NIK via its partner CHIP, and TNAP interacts with NIK, TRAF2, and TRAF3 and inhibits NIK’s kinase activity. CYLD negatively regulates non-canonical NF-κB signaling further upstream, by ubiquinating TRAF2 and therefore inhibiting CD40 and XEDAR signaling. In terms of activators, XEDAR activates non-canonical NF-κB signaling and stimulates NIK by binding to TRAF6 and TRAF2. Also at the receptor level, TWEAK/Fn14 binding disassociates the ubiquitination complex itself and frees NIK. A20 binds to cIAP1/2 and also prevents proper NIK degradation. BCL10 controls the phosphorylation of NIK and promotes its activity, while ZPF91 binds directly to NIK to augment function.
Paper: Emerging Roles for Non-canonical NF-κB Signaling in the Modulation of Inflammatory Bowel Disease Pathobiology. Dylan K. McDaniel, et al. Inflamm Bowel Dis. ;22(9):2265-2279. PMC4992436, F3
Pathway figure: Emerging Roles for Non-canonical NFKB Signaling in the Modulation of Inflammatory Bowel Disease Pathobiology
